Reaction: Glycochenodeoxycholate (MNXM732861) [side 1] = Glycochenodeoxycholate (MNXM732861) [side 2]
Mass and charge balanced. Transport between compartments.
Compounds:
- Glycochenodeoxycholate (MNXM732861; biggM:gdchola), C26H42NO5, charge -1, SMILES C[C@@H](CCC(=O)NCC(=O)[O-])[C@H]1CCC2C3C(CC[C@@]21C)[C@@]1(C)CC[C@@H](O)C[C@H]1C[C@H]3O

The same reaction in each source database:
- BiGG: Glycochenodeoxycholate [model boundary] = Glycochenodeoxycholate [extracellular]
- BiGG: Glycochenodeoxycholate [cytosol] = Glycochenodeoxycholate [extracellular]
- BiGG: Glycochenodeoxycholate [cytosol] = Glycochenodeoxycholate [peroxisome]

Names: Glycochenodeoxycholate exchange; Bile acid intracellular transport

Source identifiers: BiGG EX_gdchola_e, BiGG GDCHOLAte, BiGG GDCHOLAtx
MetaNetX MNXR100084
